RHOXF2 (Rhox homeobox family, member 2)
Signalling relations curated in SPIKE. Organism: Homo sapiens.

Interacts with: ZBTB32 (Y2H) [PMID 16189514]; UTP6 (Y2H) [PMID 16189514]; RBPMS (Y2H) [PMID 16189514]; CLDN7 (Y2H) [PMID 16189514]; ATN1 (Y2H) [PMID 16713569]; DAZAP2 (Y2H) [PMID 16189514]; RBM11 (Y2H) [PMID 16189514]; SERF2 (Y2H) [PMID 16189514]; DVL2 (Y2H) [PMID 16189514]; CLASRP (Y2H) [PMID 16189514]; HYPK (Y2H) [PMID 16189514]; NEU4 (Y2H) [PMID 16189514]; RBFOX2 (Y2H) [PMID 16189514]; LENG8 (Y2H) [PMID 16189514]; EWSR1 (Y2H) [PMID 16189514]; RBFOX1 (Y2H) [PMID 16713569]; CCNK (Y2H) [PMID 16189514]; PLOD3 (Y2H) [PMID 16189514]; RHOXF2 (Y2H) [PMID 16189514]; RHOXF2 (Y2H) [PMID 16189514]; UPF1 (Y2H) [PMID 15231747]; RADIL (Y2H) [PMID 16189514]; DTX2 (Y2H) [PMID 16189514]; ATXN1 (Y2H) [PMID 16713569]; FBF1 (Y2H) [PMID 16189514]
Interacts with: PSMF1 (Y2H) [PMID 16189514]; LZTS2 (Y2H) [PMID 16189514]; CHAC1 (Y2H) [PMID 16189514]; PITX1 (Y2H) [PMID 16189514]; VPS25 (Y2H) [PMID 16189514]; EFEMP2 (Y2H) [PMID 16189514]